Organism: Caulobacter vibrioides (strain ATCC 19089 / CIP 103742 / CB 15) (Caulobacter crescentus)

Sub-pathway: protoheme from protoporphyrin-IX
Step 1 of 1: Ferrochelatase, gene hemH (CC_3762), UniProt P57777, EC 4.98.1.1
  heme b + 2 H(+) = protoporphyrin IX + Fe(2+) [RHEA:22584]
  Cofactors: [2Fe-2S] cluster
  Location: Cytoplasm
  Function: Catalyzes the ferrous insertion into protoporphyrin IX.
  Evidence for the pathway: by sequence model

Pathway: protoheme biosynthesis (porphyrin-containing compound metabolism) in Caulobacter vibrioides (strain ATCC 19089 / CIP 103742 / CB 15) (Caulobacter crescentus).
